# platinum sensitivity protein 3
KEGG ortholog K29183
Symbol: PSY3

Pathways:
Homologous recombination (map03440)
